Compound: (3S)-3-Isopropenyl-6-oxoheptanoyl-CoA
KEGG compound C11421

## Properties
  Formula: C31H50N7O18P3S
  Exact mass: 933.2146
  Mol weight: 933.7511

## Reactions
  (3S)-3-Isopropenyl-6-oxoheptanoate <=> (3S)-3-Isopropenyl-6-oxoheptanoyl-CoA (R06397, EC 6.2.1.-)

## Pathways
  Limonene and pinene degradation (map00903)
  Microbial metabolism in diverse environments (map01120)

## Classification
  Lipids > FA  Fatty acyls > FA07 Fatty esters > FA0705 Fatty acyl CoAs

## Cross-references
  PubChem: 13595
  ChEBI: 212
  LIPIDMAPS: LMFA07050118
  3DMET: B05530
  NIKKAJI: J2.774.370F
